MNXR121811: Man5GlcNAc2-PP-Dol mannosyltransferase

Reaction: H(+) (MNXM1) + alpha-D-Man-(1->2)-alpha-D-Man-(1->2)-alpha-D-Man-(1->3)-[alpha-D-Man-(1->3)-alpha-D-Man-(1->6)]-beta-D-Man-(1->4)-beta-D-GlcNAc-(1->4)-alpha-D-GlcNAc-diphosphodolichol (MNXM726737) + C80 dolichol phosphate (MNXM731232) = alpha-D-Man-(1->2)-alpha-D-Man-(1->2)-alpha-D-Man-(1->3)-[alpha-D-Man-(1->6)]-beta-D-Man-(1->4)-beta-D-GlcNAc-(1->4)-alpha-D-GlcNAc-diphosphodolichol (MNXM726732) + a dolichyl beta-D-mannosyl phosphate (MNXM733599)
Mass and charge balanced.
Compounds:
- H(+) (MNXM1; mnx:PROTON), H, charge 1, SMILES [H+]
- alpha-D-Man-(1->2)-alpha-D-Man-(1->2)-alpha-D-Man-(1->3)-[alpha-D-Man-(1->3)-alpha-D-Man-(1->6)]-beta-D-Man-(1->4)-beta-D-GlcNAc-(1->4)-alpha-D-GlcNAc-diphosphodolichol (MNXM726737; metacycM:CPD-5165), C132H218N2O47P2, charge -2, SMILES CC(=O)N[C@H]1[C@H](O[C@H]2[C@H](O)[C@@H](NC(C)=O)[C@@H](OP(=O)([O-])OP(=O)([O-])OCCC(C)CC/C=C(/C)CC/C=C(/C)CC/C=C(/C)CC/C=C(/C)CC/C=C(/C)CC/C=C(/C)CC/C=C(/C)CC/C=C(/C)CC/C=C(/C)CC/C=C(/C)CC/C=C(/C)CC/C=C(/C)CC/C=C(\C)CC/C=C(\C)CCC=C(C)C)O[C@@H]2CO)O[C@H](CO)[C@@H](O[C@@H]2O[C@H](CO[C@H]3O[C@H](CO)[C@@H](O)[C@H](O[C@H]4O[C@H](CO)[C@@H](O)[C@H](O)[C@@H]4O)[C@@H]3O)[C@@H](O)[C@H](O[C@H]3O[C@H](CO)[C@@H](O)[C@H](O)[C@@H]3O[C@H]3O[C@H](CO)[C@@H](O)[C@H](O)[C@@H]3O[C@H]3O[C@H](CO)[C@@H](O)[C@H](O)[C@@H]3O)[C@@H]2O)[C@@H]1O
- C80 dolichol phosphate (MNXM731232; metacycM:CPD-17833), C80H131O4P, charge -2, SMILES CC(C)=CCC/C(C)=C/CC/C(C)=C/CC/C(C)=C\CC/C(C)=C\CC/C(C)=C\CC/C(C)=C\CC/C(C)=C\CC/C(C)=C\CC/C(C)=C\CC/C(C)=C\CC/C(C)=C\CC/C(C)=C\CC/C(C)=C\CC/C(C)=C\CCC(C)CCOP(=O)([O-])[O-]
- alpha-D-Man-(1->2)-alpha-D-Man-(1->2)-alpha-D-Man-(1->3)-[alpha-D-Man-(1->6)]-beta-D-Man-(1->4)-beta-D-GlcNAc-(1->4)-alpha-D-GlcNAc-diphosphodolichol (MNXM726732; metacycM:CPD-5164), C126H208N2O42P2, charge -2, SMILES CC(=O)N[C@H]1[C@H](O[C@H]2[C@H](O)[C@@H](NC(C)=O)[C@@H](OP(=O)([O-])OP(=O)([O-])OCCC(C)CC/C=C(/C)CC/C=C(/C)CC/C=C(/C)CC/C=C(/C)CC/C=C(/C)CC/C=C(/C)CC/C=C(/C)CC/C=C(/C)CC/C=C(/C)CC/C=C(/C)CC/C=C(/C)CC/C=C(/C)CC/C=C(\C)CC/C=C(\C)CCC=C(C)C)O[C@@H]2CO)O[C@H](CO)[C@@H](O[C@@H]2O[C@H](CO[C@H]3O[C@H](CO)[C@@H](O)[C@H](O)[C@@H]3O)[C@@H](O)[C@H](O[C@H]3O[C@H](CO)[C@@H](O)[C@H](O)[C@@H]3O[C@H]3O[C@H](CO)[C@@H](O)[C@H](O)[C@@H]3O[C@H]3O[C@H](CO)[C@@H](O)[C@H](O)[C@@H]3O)[C@@H]2O)[C@@H]1O
- a dolichyl beta-D-mannosyl phosphate (MNXM733599; metacycM:CPD-171), C86H142O9P, charge -1, SMILES CC(C)=CCC/C(C)=C/CC/C(C)=C/CC/C(C)=C\CC/C(C)=C\CC/C(C)=C\CC/C(C)=C\CC/C(C)=C\CC/C(C)=C\CC/C(C)=C\CC/C(C)=C\CC/C(C)=C\CC/C(C)=C\CC/C(C)=C\CC/C(C)=C\CCC(C)CCOP(=O)([O-])O[C@@H]1O[C@H](CO)[C@@H](O)[C@H](O)[C@@H]1O
EC numbers: 2.4.1.258 (dolichyl-P-Man:Man5GlcNAc2-PP-dolichol alpha-1,3-mannosyltransferase)

The same reaction in each source database:
- MetaCyc RXN-5466: a dolichyl beta-D-mannosyl phosphate + alpha-D-Man-(1->2)-alpha-D-Man-(1->2)-alpha-D-Man-(1->3)-[alpha-D-Man-(1->6)]-beta-D-Man-(1->4)-beta-D-GlcNAc-(1->4)-alpha-D-GlcNAc-diphosphodolichol => alpha-D-Man-(1->2)-alpha-D-Man-(1->2)-alpha-D-Man-(1->3)-[alpha-D-Man-(1->3)-alpha-D-Man-(1->6)]-beta-D-Man-(1->4)-beta-D-GlcNAc-(1->4)-alpha-D-GlcNAc-diphosphodolichol + a dolichyl phosphate + H+
- ModelSEED rxn24087 (Man5GlcNAc2-PP-Dol mannosyltransferase; ALG3; Alg3 alpha-1,3-mannosyl transferase; Dol-P-Man:Man5GlcNAc2-PP-Dol alpha-1,3-mannosyltransferase; Not56-like protein; RXN-5466.c; dolichyl beta-D-mannosyl phosphate:D-Man-alpha-(1->2)-D-Man-alpha-(1->2)-D-Man-alpha-(1->3)-[D-Man-alpha-(1->6)]-D-Man-beta-(1->4)-D-GlcNAc-beta-(1->4)-D-GlcNAc-diphosphodolichol alpha-1,3-mannosyltransferase; dolichyl-P-Man:Man(5)GlcNAc(2)-PP-dolichyl mannosyltransferase): CPD-171 + CPD-5164 = H+ + CPD-5165 + DOLICHOLP
- ModelSEED rxn24088 (Man5GlcNAc2-PP-Dol mannosyltransferase; ALG3; Alg3 alpha-1,3-mannosyl transferase; Dol-P-Man:Man5GlcNAc2-PP-Dol alpha-1,3-mannosyltransferase; Not56-like protein; RXN-5466.r; dolichyl beta-D-mannosyl phosphate:D-Man-alpha-(1->2)-D-Man-alpha-(1->2)-D-Man-alpha-(1->3)-[D-Man-alpha-(1->6)]-D-Man-beta-(1->4)-D-GlcNAc-beta-(1->4)-D-GlcNAc-diphosphodolichol alpha-1,3-mannosyltransferase; dolichyl-P-Man:Man(5)GlcNAc(2)-PP-dolichyl mannosyltransferase): CPD-171 + CPD-5164 = H+ + CPD-5165 + DOLICHOLP
